EC 3.4.21.119: kallikrein 13

Reaction catalysed:
- Hydrolyzes mouse Ren2 protein (a species of prorenin present in the submandibular gland) on the carboxy side of the arginine residue at the Lys-Arg-|- pair in the N-terminus, to yield mature renin
Other names: epidermal growth factor-binding protein type B; mGK-13; PRECE; PRECE-1; prorenin-converting enzyme; prorenin converting enzyme 1; proteinase P
Comments:
- Specific for prorenin from the mouse submandibular gland, as prorenin from the mouse kidney (Ren1) and human prorenin are not substrates.
- Site-directed mutagenesis studies have shown that the enzyme will also cleave prorenin when Lys-Arg is replaced by Arg-Arg or Gln-Arg but the rate of reaction is much slower when Lys-Lys is used.
- Also able to process pro-interleukin-1beta (pro-IL-1beta) in mouse submandibular gland to form IL-1beta.
- Belongs to peptidase family S1A.
Class: Hydrolases (EC 3.-.-.-) > Acting on peptide bonds (peptidases) (EC 3.4.-.-) > Serine endopeptidases (EC 3.4.21.-)

Swiss-Prot proteins (1 in 1 organisms):
- Mus musculus (Mouse): Egfbp2 (P36368)
